MNXR133688: acetylcholinesterase

Reaction: 3,3-Dimethylbutanethiol + acetate = S-3,3-Dimethylbutyl thioacetate + H2O
Not balanced or not checked.
Compounds:
- 3,3-Dimethylbutanethiol (MNXM166077; sabiorkM:23193)
- acetate (MNXM26; chebi:30089), C2H3O2, charge -1, SMILES CC(=O)[O-]
- S-3,3-Dimethylbutyl thioacetate (MNXM169048; sabiorkM:23187)
- H2O (WATER; mnx:WATER), H2O, charge 0, SMILES [H]O[H]
EC numbers: 3.1.1.7 (acetylcholinesterase)

The same reaction in each source database:
- SABIO-RK 8106: H2O + S-3,3-Dimethylbutyl thioacetate = Acetate + 3,3-Dimethylbutanethiol
